Automatic matches of the figure's words to Homo sapiens gene names (unchecked): ACY1, PIGM, GPI, PIGU

Caption: An outline of the GPI and GPI-anchored protein biosynthetic pathway. (A) GPI biosynthesis: After the addition of a GlcNAc unit to PI and then de-N-acetylation, a palmitoyl group is attached to the inositol 2-O-position. Next, three mannose residues are added sequentially. The final step is to attach a phosphoethanolamine group to the Man-III 6-O-position. The exact pathway may vary slightly in different species or cell types. (B) GPI attachment to proteins to form GPI-anchored proteins: It is realized on the lumen side of the ER membrane via GPI transamidation catalyzed by GPI-T. This reaction is regulated by the GPI attachment signal at the C-terminus of the nascent protein, and the signal peptide is replaced with a GPI anchor during transamidation. The lipids of GPI-anchored proteins are processed further before their delivery onto the cell surface via the Golgi network. (C) Schematic representations of the subunits and construct of T. brucei and human GPI-Ts [].
Paper: Recent progress in synthetic and biological studies of GPI anchors and GPI-anchored proteins. Shichong Yu, et al. Curr Opin Chem Biol. ;17(6):10.1016/j.cbpa.2013.09.016. PMC3874794, Figure 2
Pathway figure: An outline of the GPI and GPI-anchored protein biosynthetic pathway
